a 5-hydroxy-8-[(4Z)-4-(2-methoxy-2-oxoethylidene)-6-[(1E,6E)-8-methoxy-3,3-dimethyl-4,8-dioxo-6-[(2S,4R,5R)-2,4,5-trihydroxyhexyl]octa-1,6-dien-1-yl]oxan-2-yl]-6,6-dimethyl-3,7-dioxooctanoyl-[BryC PKS] (cpd48898) in ModelSEED biochemistry

formula C49H76N3O21PR2S, charge 0; SMILES *[NH2+][C@@H](COP(=O)([O-])OCC(C)(C)[C@@H](O)C(=O)NCCC(=O)NCCSC(=O)CC(=O)C[C@H](O)C(C)(C)C(=O)CC1C/C(=C/C(=O)OC)CC(/C=C/C(C)(C)C(=O)C/C(=C/C(=O)OC)C[C@H](O)C[C@@H](O)[C@@H](C)O)O1)C(*)=O

MetaCyc Pyran-Intermediate-2-BryC-PKS

Formed in:
- NADPH + 3 H+ + 2 a malonyl-[BryP acyl-carrier protein] + a 4-[(4Z)-4-(2-methoxy-2-oxoethylidene)-6-[(1E,6E)-8-methoxy-3,3-dimethyl-4,8-dioxo-6-[(2S,4R,5R)-2,4,5-trihydroxyhexyl]octa-1,6-dien-1-yl]oxan-2-yl]-2,2-dimethyl-3-oxobutanoyl-[BryC PKS] <=> NADP + 2 CO2 + 2 a holo [BryP acyl-carrier protein] + a 5-hydroxy-8-[(4Z)-4-(2-methoxy-2-oxoethylidene)-6-[(1E,6E)-8-methoxy-3,3-dimethyl-4,8-dioxo-6-[(2S,4R,5R)-2,4,5-trihydroxyhexyl]octa-1,6-dien-1-yl]oxan-2-yl]-6,6-dimethyl-3,7-dioxooctanoyl-[BryC PKS] (rxn58049)
Consumed in:
- 2 NADPH + 3 H+ + a holo [BryD polyketide synthase] + a malonyl-[BryP acyl-carrier protein] + a 5-hydroxy-8-[(4Z)-4-(2-methoxy-2-oxoethylidene)-6-[(1E,6E)-8-methoxy-3,3-dimethyl-4,8-dioxo-6-[(2S,4R,5R)-2,4,5-trihydroxyhexyl]octa-1,6-dien-1-yl]oxan-2-yl]-6,6-dimethyl-3,7-dioxooctanoyl-[BryC PKS] <=> 2 NADP + CO2 + a holo [BryC polyketide synthase] + a holo [BryP acyl-carrier protein] (rxn57428)